# alpha-N-acetylgalactosaminidase
EC 3.2.1.49
Class: Hydrolases > Glycosylases > Glycosidases, i.e. enzymes that hydrolyse O- and S-glycosyl compounds
Systematic name: alpha-N-acetyl-D-galactosaminide N-acetylgalactosaminohydrolase
Also called: alpha-acetylgalactosaminidase; N-acetyl-alpha-D-galactosaminidase; N-acetyl-alpha-galactosaminidase; alpha-NAGAL; alpha-NAGA; alpha-GalNAcase

## Reaction
  Cleavage of non-reducing alpha-(1->3)-N-acetylgalactosamine residues from human blood group A and AB mucin glycoproteins, Forssman hapten and blood group A lacto series glycolipids

## Reactions in KEGG
  Globoside + N-Acetyl-D-galactosamine <=> N-Acetyl-D-galactosaminyl-N-acetyl-D-galactosaminyl-1,3-D-galactosyl-1,4-D-galactosyl-1,4-D-glucosylceramide + H2O (R04183)
  H2O + Forssman antigen <=> N-Acetyl-D-galactosamine + Globoside (R05966)

## Pathways
  Glycosphingolipid biosynthesis - globo and isoglobo series (map00603)
  Metabolic pathways (map01100)

## Comment
  The human lysosomal enzyme is involved in the degradation of blood type A epitope.

## Orthologs
  alpha-N-acetylgalactosaminidase (NAGA, K01204): human NAGA

## History
  EC 3.2.1.49 created 1972, modified 2011

## References
  Asfaw B et al. Degradation of blood group A glycolipid A-6-2 by normal and mutant human skin fibroblasts. J Lipid Res 39:1768-80 (1998) PMID:9741689
  Zhu A et al. Expression, purification, and characterization of recombinant alpha-N-acetylgalactosaminidase produced in the yeast Pichia pastoris. Protein Expr Purif 8:456-62 (1996) PMID:8954893
  Clark NE and Garman SC. The 1.9 a structure of human alpha-N-acetylgalactosaminidase: The molecular basis of Schindler and Kanzaki diseases. J Mol Biol 393:435-47 (2009) PMID:19683538
  Hoskins LC et al. Purification and characterization of blood group A-degrading isoforms of alpha-N-acetylgalactosaminidase from Ruminococcus torques strain IX-70. J Biol Chem 272:7932-9 (1997) PMID:9065462
  Harun-Or-Rashid M et al. Purification and characterization of alpha-N-acetylgalactosaminidases I and II from the starfish Asterina amurensis. Biosci Biotechnol Biochem 74:256-61 (2010) PMID:20139603
  Weignerova L et al. Induction, purification and characterization of alpha-N-acetylgalactosaminidase from Aspergillus Niger. Appl Microbiol Biotechnol 79:769-74 (2008) PMID:18443780
  Ashida H et al. Molecular cloning of cDNA encoding alpha-N-acetylgalactosaminidase from Acremonium sp. and its expression in yeast. Arch Biochem Biophys 384:305-10 (2000) PMID:11368317
